The Membrane-permeabilizing Peptide, Abaecin (Abaecin) Family (TC 1.C.116)
============================================================

Transporter Classification Database family. Class 1: Channels/Pores; subclass 1.C: Pore-Forming Toxins (Proteins and Peptides). 4 transport systems.

1.C.116.1.1  Bacteriocidal peptide, Abaecin, of 53 aas (Casteels et al. 1990).
Example: Abaecin of Apis mellifera (Honeybee) [Insects]
Substrates: molecule
Protein: P15450 - Abaecin - Apis mellifera (Honeybee) - 1 TMS - Secreted

1.C.116.1.2  Abaecin-like protein of 117 aas
Example: Abaecin-like protein of Pteromalus puparum [Insects]
Substrates: molecule
Protein: B1NEW0 - Abaecin-like protein - Pteromalus puparum - 1 TMS

1.C.116.1.3  Nabaecin-1 of 117 aas
Example: Nabaecin-1 of Nasonia vitripennis (parasitic wosp) [Insects]
Substrates: molecule
Protein: LOC100117200 (D4P8I8) - Nabaecin-1 - Nasonia vitripennis (Parasitic wasp) - 1 TMS

1.C.116.1.4  Nabaecin-3 of 98 aas.
Example: Nabaecin-3 of Nasonia vitripennis [Insects]
Substrates: molecule
Protein: F8UWJ4 - Nabaecin-3 - Nasonia vitripennis (Parasitic wasp)